Amygdala-dependent fear memory consolidation via miR-34a and Notch signaling
Amygdala-dependent fear memory consolidation via miR-34a and Notch signaling. Brian George Dias, et al. Neuron. ;83(4):906-918. PMC4172484, F7

(A) Baseline levels of Notch signaling in the Basolateral Amygdala (BLA) as a consequence of ligand (Jag1 and Dll1) and receptor (Notch 1 and Notch 2) interaction maintains status quo and the baseline state. (B) After training, miR-34a up-regulation in the amygdala results in down-regulation of components of the Notch pathway and a decrease in Notch signaling thereby creating a molecular and cellular environment that is permissive to the consolidation of cued-fear memory. Green: Inhibiting miR-34a action in the BLA by expressing miR-34a sponges via lentiviruses impairs fear memory consolidation, as does overexpressing Hes1 in the BLA and consequently increasing Notch signaling. Yellow: In contrast, inhibiting Notch signaling by suppressing the activity of γ-secretase using systemic DAPT administration, or using Anti-Jag1-Fc antibody in the BLA enhances fear memory consolidation.

Possible Homo sapiens genes, matched automatically to the figure's text: JAG1, HEY, HES1
